RHEA:35639: 4-hydroxy-2-oxoglutarate aldolase

Enzyme classification: EC 4.1.3.16, 4-hydroxy-2-oxoglutarate aldolase; EC 4.1.3.42, (4S)-4-hydroxy-2-oxoglutarate aldolase
Equation: (4S)-4-hydroxy-2-oxoglutarate = glyoxylate + pyruvate
Left side:
- (4S)-4-hydroxy-2-oxoglutarate [L-4-hydroxy-2-oxoglutarate(2−)]: CHEBI:71685; formula C5H4O6, charge -2; SMILES O=C([O-])C(=O)C[C@H](O)C(=O)[O-]
Right side:
- glyoxylate: CHEBI:36655; formula C2HO3, charge -1; SMILES O=CC(=O)[O-]
- pyruvate: CHEBI:15361; formula C3H3O3, charge -1; SMILES CC(=O)C(=O)[O-]
Reaction SMILES (left to right): O=C([O-])C(=O)C[C@H](O)C(=O)[O-]>>[H]C(=O)C(=O)[O-].CC(=O)C(=O)[O-]
Status: approved, chemically balanced.
Gene Ontology function: GO:0106009 (4S)-4-hydroxy-2-oxoglutarate aldolase activity
Cross-references: KEGG R10283; MetaCyc RXN-13990
Specific form of: 4-hydroxy-2-oxoglutarate = glyoxylate + pyruvate (RHEA:18169)

Enzymes curated in Swiss-Prot (13 proteins, 13 organisms):
- Bos taurus (Bovine): HOGA1, 4-hydroxy-2-oxoglutarate aldolase, mitochondrial (Q0P5I5; experimental; PMID:1587831)
- Escherichia coli (strain K12): eda, KHG/KDPG aldolase (P0A955; experimental; PMID:1098660, PMID:4560498, PMID:1339418, PMID:7016177)
- Homo sapiens (Human): HOGA1, 4-hydroxy-2-oxoglutarate aldolase, mitochondrial (Q86XE5; experimental; PMID:21998747)
- Pseudomonas straminea (Phytopseudomonas straminea): proA, 4-hydroxy-4-methyl-2-oxoglutarate aldolase/4-carboxy-4-hydroxy-2-oxoadipate aldolase (Q9AQI0; experimental; PMID:11826967, PMID:2229032)
- Aspergillus nidulans (strain FGSC A4 / ATCC 38163 / CBS 112.46 / NRRL 194 / M139) (Emericella nidulans): AN1503, Probable 4-hydroxy-2-oxoglutarate aldolase, mitochondrial (Q5BD77)
- Coccidioides immitis (strain RS) (Valley fever fungus): CIMG_00151, Putative 4-hydroxy-2-oxoglutarate aldolase, mitochondrial (P0CL20)
- Danio rerio (Zebrafish) (Brachydanio rerio): zgc:77082, 4-hydroxy-2-oxoglutarate aldolase, mitochondrial (Q6NY77)
- Escherichia coli O157:H7: eda, KHG/KDPG aldolase (P0A957; by similarity)
- Escherichia coli O6:H1 (strain CFT073 / ATCC 700928 / UPEC): eda, KHG/KDPG aldolase (P0A956; by similarity)
- Mus musculus (Mouse): Hoga1, 4-hydroxy-2-oxoglutarate aldolase, mitochondrial (Q9DCU9)
- Shigella flexneri: SF1860, KHG/KDPG aldolase (P0A958; by similarity)
- Xenopus laevis (African clawed frog): hoga1, 4-hydroxy-2-oxoglutarate aldolase, mitochondrial (Q5XGL6)
- Xenopus tropicalis (Western clawed frog) (Silurana tropicalis): hoga1, 4-hydroxy-2-oxoglutarate aldolase, mitochondrial (Q5M8W9)

Literature: PMID:1339418, PMID:4560498
